Organism: Pseudomonas aeruginosa PAO1
General function: Involved in adenylylsulfate kinase activity
Specific function: Catalyzes the synthesis of activated sulfate

Metabolites:
3'-Phosphoadenylylselenate; Adenosine phosphosulfate; Adenosine triphosphate; Adenylylselenate; ADP; Hydrogen ion; Phosphoadenosine phosphosulfate

Gene Ontology:
Function: adenyl nucleotide binding; adenyl ribonucleotide binding; ATP binding; binding; catalytic activity; kinase activity; nucleoside binding; purine nucleoside binding; transferase activity; transferase activity, transferring phosphorus-containing groups
Process: cellular metabolic process; metabolic process; sulfate assimilation; sulfur metabolic process

Protein: Adenylyl-sulfate kinase (cysC, PA1393); also called APS kinase, ATP adenosine-5'-phosphosulfate 3'-phosphotransferase, Adenosine-5'-phosphosulfate kinase